Pathway figure: T cells, B cells, and osteoclasts in the immune machinery in RA
Paper: Osteoimmunology: The Crosstalk between T Cells, B Cells, and Osteoclasts in Rheumatoid Arthritis. Mei Yang, et al. Int J Mol Sci. 2024 Mar;25(5). PMC10931770, F1
Candidate Homo sapiens genes, from OCR of the figure and alias matching: TNF, IL1A, IL1B, IL17A, IL6, TNFRSF11A, TNFSF11

Caption: T cells, B cells, and osteoclasts in the immune machinery in RA. This figure illustrates the role of T cells, B cells, and osteoclasts in the immune machinery of RA. Activated T cells and B cells secrete pro-inflammatory factors such as IL-1β, IL-6, and TNF-α, among others. In the inflammatory microenvironment of RA joints, these cytokines promote the differentiation of FLS into tissue-damaging FLS and the release of RANKL—the primary factor promoting the generation of osteoclasts. Furthermore, T cells and B cells also contribute to the secretion of RANKL. Upon the junction of RANKL with RANK on the osteoclast precursors, a cascade of pathways will induce the differentiation of osteoclasts, leading to their maturation and ultimately contributing to bone erosion
